Pyruvate fermentation to lactate in Nitratidesulfovibrio vulgaris (strain ATCC 29579 / DSM 644 / CCUG 34227 / NCIMB 8303 / VKM B-1760 / Hildenborough) (Desulfovibrio vulgaris)

Class: Fermentation

Sub-pathway: (S)-lactate from pyruvate
Step 1 of 1: L-lactate dehydrogenase, gene ldh (DVU_0600), UniProt P62051, EC 1.1.1.27
  (S)-lactate + NAD(+) = pyruvate + NADH + H(+) [RHEA:23444]
  Regulation: Allosterically activated by fructose 1,6-bisphosphate (FBP).
  Location: Cytoplasm
  Evidence for the pathway: by sequence model
